EC 3.1.1.3: triacylglycerol lipase (BRENDA) (part 17 of 23)
Reaction: triacylglycerol + H2O = diacylglycerol + a carboxylate

Protein in Fagopyrum esculentum: var. Kitawasesoba, two isozymes LIP I and LIP II [Suzuki 2004]
Substrates and products in Fagopyrum esculentum: 4-nitrophenyl acetate + H2O -> 4-nitrophenol + acetate [Suzuki 2004]; 4-nitrophenyl butyrate + H2O -> 4-nitrophenol + butyrate [Suzuki 2004]; 4-nitrophenyl caproate + H2O -> 4-nitrophenol + caproate [Suzuki 2004]; 4-nitrophenyl laurate + H2O -> 4-nitrophenol + laurate (best substrate) [Suzuki 2004]; olein + H2O -> glycerol + oleate (low activity with isozyme LIP II, residual activity with isozyme LIP I) [Suzuki 2004]; palmitin + H2O -> glycerol + palmitate (low activity with isozyme LIP II, residual activity with isozyme LIP I) [Suzuki 2004]; triolein + H2O -> diolein + oleate (good substrate) [Suzuki 2004]; tripalmitin + H2O -> dipalmitin + palmitate (low activity with isozyme LIP II, residual activity with isozyme LIP I) [Suzuki 2004]
Specific activity in Fagopyrum esculentum: 0.11 µmol/min/mg (purified isozyme LIP I, substrate triolein, 30°C) [Suzuki 2004]; 0.36 µmol/min/mg (purified isozyme LIP I, substrate 4-nitrophenyl laurate, 22°C) [Suzuki 2004]; 0.73 µmol/min/mg (purified isozyme LIP II, substrate triolein, 30°C) [Suzuki 2004]; 0.86 µmol/min/mg (purified isozyme LIP II, substrate 4-nitrophenyl laurate, 22°C) [Suzuki 2004]
Source tissue in Fagopyrum esculentum: embryo (high activity) [Suzuki 2004]; endosperm (low activity compare to the embryo) [Suzuki 2004]; testis (very low activity) [Suzuki 2004]
Subunits in Fagopyrum esculentum: monomer (1 * 28400, isozyme LIP II, SDS-PAGE, 1 * 150000, isozyme LIP I, SDS-PAGE) [Suzuki 2004]
Molecular weight in Fagopyrum esculentum: 26500 Da (isozyme LIP II, gel filtration) [Suzuki 2004]; 28400 Da (1 * 28400, isozyme LIP II, SDS-PAGE, 1 * 150000, isozyme LIP I, SDS-PAGE) [Suzuki 2004]; 150000 Da (1 * 28400, isozyme LIP II, SDS-PAGE, 1 * 150000, isozyme LIP I, SDS-PAGE) [Suzuki 2004]; 171000 Da (isozyme LIP I, gel filtration) [Suzuki 2004]
pH optimum in Fagopyrum esculentum: 3 (isozyme LIP I with substrate triolein) [Suzuki 2004]; 5 (isozyme LIP I with substrate 4-nitrophenyl laurate) [Suzuki 2004]; 6 (isozyme LIP II) [Suzuki 2004]
pH range in Fagopyrum esculentum: 3-8 (isozymes LIP I and II with substrate 4-nitrophenyl laurate) [Suzuki 2004]; 3-7 (isozymes LIP I and II with substrate triolein) [Suzuki 2004]
Temperature optimum in Fagopyrum esculentum: 30 °C (isozyme LIP I, and isozyme LIP I with substrate triolein) [Suzuki 2004]; 40 °C (isozyme LIP I with substrate 4-nitrophenyl laurate) [Suzuki 2004]
Thermal stability in Fagopyrum esculentum: 10-70 °C (isozymes LIP I amd II, activity is dependent on substrate, fully stable at 10°C and 45% remaining activity at 70°C with substrate triolein after 4 h) [Suzuki 2004]
Purification in Fagopyrum esculentum: native isozymes LIP I and LIP II 60fold and 143fold from seed to near homogeneity by ion exchange chromatography and gel filtration, respectively [Suzuki 2004]
Names used in Fagopyrum esculentum: LIP [Suzuki 2004]; lipase [Suzuki 2004]

Protein in Thermomyces dupontii: TTL (F6LQK7) [Zhang 2015, Romdhan 2012, Belhaj 2018]
Substrates and products in Thermomyces dupontii: olive oil + H2O -> ? [Zhang 2015, Romdhan 2012, Belhaj 2018]; glyceryl tributanoate + H2O -> glycerol + butanoate [Romdhan 2012]; glyceryl trioctanoate + H2O -> glycerol + octanoate [Romdhan 2012]; Talaromyces thermophilus lipase (TTL) also hydrolyzes monogalactosyl diacylglycerol (MGDG) and digalactosyl diacylglycerol (DGDG) substrates (EC 3.1.1.26) presented in various forms to the enzyme. The enzyme has galactolipase activity on galactolipid micelles, monomolecular films, and UV-absorbing surface-coated substrate, overview. TTL possesses broad substrate specificity and is active on triglycerides with various acyl chain lengths, phospholipids, and galactolipids [Belhaj 2018]; phosphatidylcholine + H2O -> ? (from hen egg) [Belhaj 2018]; tributyrin + H2O -> dibutyrin + butyrate [Belhaj 2018]; trioctanoin + H2O -> dioctanoin + octanoate [Belhaj 2018]
Specific activity in Thermomyces dupontii: 2100 µmol/min/mg (deglycosylated form, substrate glyceryl tributanoate, 45°C, pH 9.5) [Romdhan 2012]; 4642 µmol/min/mg (deglycosylated form, substrate olive oil emulsion, 45°C, pH 9.5) [Romdhan 2012]; 9608 µmol/min/mg (glycosylated form, substrate olive oil emulsion, 50°C, pH 9.5) [Romdhan 2012]; 12000 µmol/min/mg (deglycosylated form, substrate glyceryl trioctanoate, 45°C, pH 9.5) [Romdhan 2012]; 4250 µmol/min/mg (substrate phosphatidylcholine, pH 8.0, 37°C, purified native enzyme) [Belhaj 2018]; 7300 µmol/min/mg (substrate tributyrin, pH 8.0, 37°C, purified native enzyme) [Belhaj 2018]; 9808 µmol/min/mg (substrate olive oil, pH 8.0, 37°C, purified native enzyme) [Belhaj 2018]; 24110 µmol/min/mg (substrate trioctanoin, pH 8.0, 37°C, purified native enzyme) [Belhaj 2018]
Function in Thermomyces dupontii: physiological function (deglycosylation of the enzyme reduces its specific activity by 50%) [Romdhan 2012]; three-dimensional structure molecular modelling and dynamic light scattering measurements, sequence comparisons, overview [Belhaj 2018]
Post-translational modification in Thermomyces dupontii: glycoprotein (treatment with endoglycosidase H decreases molecular mass from 39000 Da to 30000 Da) [Romdhan 2012]
Subunits in Thermomyces dupontii: x * 30000, deglycosylated form, x * 39000, glycosylated form, SDS-PAGE, x * 29590, calculated [Romdhan 2012]
pH optimum in Thermomyces dupontii: 9.5 [Zhang 2015, Romdhan 2012]; 8 [Belhaj 2018]
Temperature optimum in Thermomyces dupontii: 60 °C [Zhang 2015]; 45 °C (deglycosylated form) [Romdhan 2012]; 50 °C (glycosylated form) [Romdhan 2012]; 37 °C (assay at) [Belhaj 2018]
pH stability in Thermomyces dupontii: 11 (1 h, more than 70% residual activity) [Zhang 2015]
Thermal stability in Thermomyces dupontii: 70 °C (1 h, more than 70% residual activity) [Zhang 2015]
Cloning in Thermomyces dupontii: expression in Trichoderma reesei [Zhang 2015]
Purification in Thermomyces dupontii: native enzyme from strain Stolk to homogeneity [Belhaj 2018]
Names used in Thermomyces dupontii: TTL [Romdhan 2012, Belhaj 2018]; Talaromyces thermophilus lipase [Belhaj 2018]

Protein in Streptomyces coelicolor: SCO7513 (Q93J06), SCO1725 (Q9S2A5) [Cote 2008]
Substrates and products in Streptomyces coelicolor: 4-nitrophenyl caprate + H2O -> 4-nitrophenol + caprate [Cote 2008]; 4-nitrophenyl laurate + H2O -> 4-nitrophenol + laurate [Cote 2008]; 4-nitrophenyl palmitate + H2O -> 4-nitrophenol + palmitate [Cote 2008]; 4-nitrophenyl stearate + H2O -> 4-nitrophenol + stearate [Cote 2008]; isozyme SCO1725 shows no activity on tricaprin, tricaproin, and olive oil, 4-nitrophenyl stearate is hardly hydrolysed, 4-nitrophenyl stearate is no substrate for isozyme SCO1725 [Cote 2008]; tributyrin + H2O -> dibutyrin + butyrate (partially hydrolysed by isozyme SCO1725) [Cote 2008]; tricaprin + H2O -> dicaprin + decaprate [Cote 2008]; tricaprylin + H2O -> dicaprylin + caprylate [Cote 2008]; Tween 80 + H2O -> ? [Cote 2008]
Inhibitors (-) in Streptomyces coelicolor: Ag+ (isoyzme SCO1725 shows 11% residual activity in the presence of 1 mM Ag+; isozyme SCO7513 shows 10% residual activity in the presence of 1 mM Ag+) [Cote 2008]; Ca2+ (isoyzme SCO1725 shows 91% residual activity at 10 mM Ca2+; isozyme SCO7513 shows 86% residual activity in the presence of 1 mM Ca2+) [Cote 2008]; Co2+ (isoyzme SCO1725 shows 93% residual activity in the presence of 10 mM Co2+; isozyme SCO7513 shows 72% residual activity in the presence of 10 mM Co2+) [Cote 2008]; Cu2+ (isoyzme SCO1725 shows 88% residual activity at 1 mM Cu2+; isozyme SCO7513 shows 51% residual activity in the presence of 10 mM Cu2+) [Cote 2008]; dithiothreitol (isoyzme SCO1725 shows 36% residual activity in the presence of 10 mM dithiothreitol; isozyme SCO7513 shows 86% residual activity in the presence of 10 mM dithiothreitol) [Cote 2008]; Mg2+ (isoyzme SCO1725 shows 92% residual activity in the presence of 10 mM Mg2+; isozyme SCO7513 shows 83% residual activity in the presence of 10 mM Mg2+) [Cote 2008]; Ca2+ and Mg2+ do not significantly reduce the lipolytic activity, resistant to inhibition by phenylmethylsulfonyl fluoride; Ca2+ and Mg2+ do not significantly reduce the lipolytic activity, resistant to inhibition by phenylmethylsulfonyl fluoride [Cote 2008]
Molecular weight in Streptomyces coelicolor: 23980 Da (SCO1725, estimated molecular weight) [Cote 2008]; 26970 Da (SCO7513, estimated molecular weight) [Cote 2008]
pH range in Streptomyces coelicolor: 7.5-9 (isozyme SCO1725) [Cote 2008]; 8.5-10 (isozyme SCO7513) [Cote 2008]
Temperature optimum in Streptomyces coelicolor: 20-30 °C (isozyme SCO1725) [Cote 2008]; 45-55 °C (isozyme SCO7513) [Cote 2008]
pI in Streptomyces coelicolor: 4.73 (isozyme SCO7513, predicted value) [Cote 2008]; 6.23 (isozyme SCO1725, predicted value) [Cote 2008]
pH stability in Streptomyces coelicolor: 10-11 (the isozyme SCO1725 becomes unstable at pH over 10, where the activity drops to 34% at pH 10.5 and to 8% at pH 11) [Cote 2008]
Thermal stability in Streptomyces coelicolor: 30-70 °C (isozyme SCO1725 is stable when incubated for 30 min at temperatures in the range of 30-70°C (at pH 7)) [Cote 2008]
Purification in Streptomyces coelicolor: Q Sepharose column chromatography, CM Sepharose FF column chromatography, and DEAE Sepharose column chromatography [Cote 2008]
Names used in Streptomyces coelicolor: lipase [Cote 2008]; SCO1725 (isozyme) [Cote 2008]; SCO7513 (isozyme) [Cote 2008]

Protein in Acinetobacter calcoaceticus: 69 V [Fischer 1987]; studied in [Sharma 2001]
Substrates and products in Acinetobacter calcoaceticus: 1,2-dipalmitin + H2O -> ? [Fischer 1987]; 1-monopalmitin + H2O -> palmitic acid + glycerol [Fischer 1987]; maximal activity with fatty acid chain length of 14 carbon atoms, similarly active with the diacylglycerols and triacylglycerols and more active with oleic acid than with stearic acid [Fischer 1987]; trimyristin + H2O -> myristic acid + ? [Fischer 1987]; trioleoylglycerol + H2O -> oleic acid + ? [Fischer 1987]; tripalmitin + H2O -> palmitic acid + ? [Fischer 1987]; tristearin + H2O -> stearic acid + ? [Fischer 1987]; 4-nitrophenyl palmitate + H2O -> 4-nitrophenol + palmitate [Sharma 2001]; substrates are long acyl chain 4-nitrophenol esters [Sharma 2001]; tributyrin + H2O -> dibutyrin + butyrate [Sharma 2001]
Metals and ions in Acinetobacter calcoaceticus: Ca2+ (required) [Sharma 2001]; Co2+ (required) [Sharma 2001]; Cu2+ (required) [Sharma 2001]; Mg2+ (required) [Sharma 2001]
Inhibitors (-) in Acinetobacter calcoaceticus: Hg2+ (HgCl2) [Fischer 1987]; p-hydroxymercuribenzoate [Fischer 1987]; phenylmethylsulfonyl fluoride [Fischer 1987]
Localisation in Acinetobacter calcoaceticus: extracellular [Fischer 1987]
Subunits in Acinetobacter calcoaceticus: x * 30500, SDS-PAGE [Fischer 1987]; x * 32000, strain BD 413, SDS-PAGE [Sharma 2001]
Molecular weight in Acinetobacter calcoaceticus: 30500 Da (x * 30500, SDS-PAGE) [Fischer 1987]; 32000 Da (x * 32000, strain BD 413, SDS-PAGE) [Sharma 2001]
pH optimum in Acinetobacter calcoaceticus: 8 [Fischer 1987]; 7.8-8.8 [Sharma 2001]
pH range in Acinetobacter calcoaceticus: 7-9 (more than 50% of maximal activity at pH 7.0 and at pH 9.0) [Fischer 1987]
Purification in Acinetobacter calcoaceticus: strain BD413, to homogeneity [Sharma 2001]
Application in Acinetobacter calcoaceticus: synthesis (synthesis of enantiopure compounds by chemo-, regio-, and stereoselective transformations, catalysation of hydrolysis of water-immiscible triglycerides at water-liquid interface, transesterifications) [Sharma 2001]
Names used in Acinetobacter calcoaceticus: lipase [Sharma 2001]

Protein in Equus caballus: studied in [Berton 2007, Aloulou 2014]
Reaction and mechanism in Equus caballus: triacylglycerol + H2O = diacylglycerol + a carboxylate (activation of the pancreatic lipase is a mechanism allowing accessibility of the active site to the substrate and resulting in the unmasking of the catalytic triad of the enzyme induced by the motion of the flap) [Berton 2007]
Natural substrates and products in Equus caballus: triacylglycerol + H2O -> diacylglycerol + a carboxylate [Aloulou 2014]
Substrates and products in Equus caballus: PLRP and pancreatic lipase differ in enzymatic properties such as substrate specificity, sensitivity to inhibition by bile salts and colipase dependence [Berton 2007]; tributyrin + H2O -> dibutyrin + butyrate [Berton 2007]; L-alpha-phosphatidylcholine + H2O -> ? [Aloulou 2014]; olive oil + H2O -> ? [Aloulou 2014]; tributyrin + H2O -> ? [Aloulou 2014]
Activators (+) in Equus caballus: Colipase (required for full activity by the pancreatic lipase, the inability of PLRP2 to form a high-affinity complex with colipase is only due to the C-terminal domain, the N-terminal domain can interact with the colipase, overview) [Berton 2007]; activation of the pancreatic lipase is a mechanism allowing accessibility of the active site to the substrate and resulting in the unmasking of the catalytic triad of the enzyme induced by the motion of the flap [Berton 2007]; sodium taurodeoxycholate (bile salts are required by the pancreatic lipase, optimal activation at 0.1 mM, inhibits the recombinant chimeric protein NcC2 at concentration above 2 mM) [Berton 2007]
Inhibitors (-) in Equus caballus: E600 (different inhibition levels of recombinant wild-type enzymes and chimeric mutant enzymes, influenced by bile salt, overview) [Berton 2007]; pancreatic lipase NcCc is probably irreversibly inactivated at the surface of tributyrin droplets which is prevented by colipase [Berton 2007]; sodium taurodeoxycholate (bile salts are required by the pancreatic lipase, optimal activation at 0.1 mM, inhibits the recombinant chimeric protein NcC2 at concentration above 2 mM) [Berton 2007]
Specific activity in Equus caballus: 560 µmol/min/mg (purified PLRP2 N2 and C2 domains in the absence and in the presence of colipase) [Berton 2007]; 650 µmol/min/mg (purified recombinant chimeric protein N2Cc in the presence of colipase and bile salts) [Berton 2007]; 3000 µmol/min/mg (purified pancreatic lipase Nc and Cc domains in the presence of colipase and bile salts) [Berton 2007]; 6000 µmol/min/mg (purified recombinant chimeric protein NcC2 in the presence of colipase and bile salts) [Berton 2007]; 8000 µmol/min/mg (purified pancreatic lipase Nc and Cc domains in the presence of colipase and 0.1 mM sodium taurodeoxycholate, incubation with colipase prior to activity assay) [Berton 2007]
Source tissue in Equus caballus: pancreas [Aloulou 2014]
Variants in Equus caballus: construction of two chimeric proteins, NcC2 and N2Cc, by swapping the N and C structural domains between the horse pancreatic lipase Nc and Cc domains and the horse PLRP2 N2 and C2 domains, in contrast to N2Cc, NcC2 is highly sensitive to interfacial denaturation, the lipolytic activity of both chimeric proteins is inhibited by bile salts and not restorable by colipase, N2Cc is a strong inhibitor of pancreatic lipase activity due to competition for colipase binding, overview, NcCc is probably irreversibly inactivated at the surface of tributyrin droplets [Berton 2007]
Subunits in Equus caballus: x * 48000, SDS-PAGE [Aloulou 2014]
Molecular weight in Equus caballus: 48000 Da (x * 48000, SDS-PAGE) [Aloulou 2014]
Cloning in Equus caballus: expression of chimeric proteins NcC2 and N2Cc in Spodoptera frugiperda Sf9 cells using the baculovirus infection system [Berton 2007]; expressed in Pichia pastoris [Aloulou 2014]
Names used in Equus caballus: Pancreatic lipase [Berton 2007]; pancreatic lipase-related protein 2 [Berton 2007]; PLRP2 [Berton 2007]; lipase [Aloulou 2014]; triacylglycerol acylhydrolase [Aloulou 2014]

Protein in Pseudoalteromonas haloplanktis: PSHAa0051 (Q3IF07) [de Pascale 2008]
Substrates and products in Pseudoalteromonas haloplanktis: 4-nitrophenyl acetate + H2O -> 4-nitrophenol + acetate [de Pascale 2008]; 4-nitrophenyl caproate + H2O -> 4-nitrophenol + caproate (best substrate) [de Pascale 2008]; 4-nitrophenyl hexanoate + H2O -> 4-nitrophenol + hexanoate [de Pascale 2008]; 4-nitrophenyl octanoate + H2O -> 4-nitrophenol + octanoate [de Pascale 2008]; 4-nitrophenyl pentanoate + H2O -> 4-nitrophenol + pentanoate [de Pascale 2008]; tricaprylin + H2O -> ? [de Pascale 2008]; triolein + H2O -> ? [de Pascale 2008]
Inhibitors (-) in Pseudoalteromonas haloplanktis: 2-mercaptoethanol (43% residual activity at 10 mM, with 4-nitrophenyl caproate as substrate, at 25°C) [de Pascale 2008]; Ca2+ (52% residual activity at 10 mM, with 4-nitrophenyl caproate as substrate, at 25°C) [de Pascale 2008]; Co2+ (36% residual activity at 10 mM, with 4-nitrophenyl caproate as substrate, at 25°C) [de Pascale 2008]; Cu2+ (57% residual activity at 10 mM, with 4-nitrophenyl caproate as substrate, at 25°C) [de Pascale 2008]; EDTA (47% residual activity at 10 mM, with 4-nitrophenyl caproate as substrate, at 25°C) [de Pascale 2008]; Fe3+ (complete inhibition at 10 mM, with 4-nitrophenyl caproate as substrate, at 25°C) [de Pascale 2008]; Hg2+ (11% residual activity at 10 mM, with 4-nitrophenyl caproate as substrate, at 25°C) [de Pascale 2008]; Mg2+ (54% residual activity at 10 mM, with 4-nitrophenyl caproate as substrate, at 25°C) [de Pascale 2008]; Mn2+ (55% residual activity at 10 mM, with 4-nitrophenyl caproate as substrate, at 25°C) [de Pascale 2008]; phenylmethylsulfonyl fluoride (complete inhibition at 10 mM, with 4-nitrophenyl caproate as substrate, at 25°C) [de Pascale 2008]; SDS (0.9% residual activity at 10 mM, with 4-nitrophenyl caproate as substrate, at 25°C) [de Pascale 2008]
Specific activity in Pseudoalteromonas haloplanktis: 0.079 µmol/min/mg (enzyme from solubilised medium, with 4-nitrophenyl caproate as substrate, at 25°C) [de Pascale 2008]; 0.95 µmol/min/mg (after 12fold purification, with 4-nitrophenyl caproate as substrate, at 25°C) [de Pascale 2008]
Localisation in Pseudoalteromonas haloplanktis: membrane (the enzyme is associated to the outer membrane) [de Pascale 2008]
pH optimum in Pseudoalteromonas haloplanktis: 8.5 (reaches the apparent maximal activity at pH values above 8.5) [de Pascale 2008]
Temperature optimum in Pseudoalteromonas haloplanktis: 40 °C (at pH 7.1) [de Pascale 2008]
Temperature range in Pseudoalteromonas haloplanktis: 5-50 °C (at pH 7.1) [de Pascale 2008]
Thermal stability in Pseudoalteromonas haloplanktis: 5-40 °C (activity increases up to 40°C) [de Pascale 2008]
Cloning in Pseudoalteromonas haloplanktis: expressed in Escherichia coli DH5alpha cells [de Pascale 2008]
Purification in Pseudoalteromonas haloplanktis: ammonium sulfate precipitation and Q-Sepharose column chromatography [de Pascale 2008]
Names used in Pseudoalteromonas haloplanktis: Lip1 [de Pascale 2008]

Protein in Aspergillus nidulans: cultured with olive oil as carbon source or in rich medium [Mayordomo 2000]; studied in [Joseph 2008]
Natural substrates and products in Aspergillus nidulans: 4-nitrophenyl palmitate + H2O -> 4-nitrophenol + palmitate [Mayordomo 2000]
Substrates and products in Aspergillus nidulans: substrate specificity [Mayordomo 2000]; preference toward esters of short- and middle-chain fatty acids [Joseph 2008]
KM in Aspergillus nidulans: 0.3 mM for 4-nitrophenyl palmitate (pH 6.5, 40°C) [Mayordomo 2000]
kcat in Aspergillus nidulans: 494 s-1 for 4-nitrophenyl palmitate (pH 6.5, 40°C) [Mayordomo 2000]
Specific activity in Aspergillus nidulans: activity at different culture medium conditions [Mayordomo 2000]; 355.7 µmol/min/mg (purified enzyme) [Mayordomo 2000]
Localisation in Aspergillus nidulans: extracellular (culture medium) [Mayordomo 2000]
Post-translational modification in Aspergillus nidulans: no glycoprotein [Mayordomo 2000]
Subunits in Aspergillus nidulans: monomer (1 * 29000, SDS-PAGE) [Mayordomo 2000]
Molecular weight in Aspergillus nidulans: 29000 Da (gel filtration) [Mayordomo 2000]; 29000 Da [Joseph 2008]
pH optimum in Aspergillus nidulans: 6.5 [Mayordomo 2000, Joseph 2008]
Temperature optimum in Aspergillus nidulans: 40 °C [Mayordomo 2000, Joseph 2008]
Temperature range in Aspergillus nidulans: 20 °C (cold-adapted enzyme, high activity in the range 0-20°C) [Mayordomo 2000]
pI in Aspergillus nidulans: 4.85 (isoelectric focusing) [Mayordomo 2000]
Thermal stability in Aspergillus nidulans: cold-adapted enzyme shows reduced thermal stability [Mayordomo 2000]
Purification in Aspergillus nidulans: purified from culture medium, to homogeneity, 1186fold [Mayordomo 2000]; phenyl-Sepharose column chromatography and linolenic acid-agarose chromatography [Joseph 2008]
Application in Aspergillus nidulans: biofuel production (conversion of degummed soybean oil to biodiesel fuel, synthesis of lipase-catalyzed biodiesel) [Joseph 2008]; detergent (detergents and cold water washing, production of alpha-butylglucoside lactate by transesterification for cosmetics) [Joseph 2008]; environmental protection (degradation of lipid wastes, bioremediation and bioaugumentation, removal of solid and water pollution by hydrocarbons, oils and lipids) [Joseph 2008]; food industry (protein polymerization and gelling in fish, improvement in food texture, flavor modification, production of fatty acids and interestrification of fats) [Joseph 2008]; synthesis (synthesis of arylaliphatic glycolipids, ethyl esterification of docosahexaenoic acid to ethyl docosahexaenoate, synthesis of citronellol laurate from citronellol and lauric acid, optically active ester synthesis, ester synthesis, desymmetrization and production of peracids, organic synthesis of chiral intermediates, synthesis of butyl caprylate in n-heptane, synthesis of butyl lactate by transesterification, synthesis of amide) [Joseph 2008]
Names used in Aspergillus nidulans: lipase [Mayordomo 2000]; triacylglycerol acyl hydrolase [Joseph 2008]

Protein in Blastobotrys adeninivorans: alip1 (Q5GMI6) (dimorphic yeast, gene ALIPI) [Böer 2005]
Substrates and products in Blastobotrys adeninivorans: 4-nitrophenyl caprate + H2O -> 4-nitrophenol + caprate [Böer 2005]; 4-nitrophenyl caprylate + H2O -> 4-nitrophenol + caprylate [Böer 2005]; the enzyme prefers substrates containing middle-size fatty acids [Böer 2005]; tricaprylin + H2O -> dicaprylin + caprylate (best substrate) [Böer 2005]
Metals and ions in Blastobotrys adeninivorans: Ca2+ (about 30% activation) [Böer 2005]; Fe3+ (about 30% activation) [Böer 2005]; the enzyme is not or weakly affected by Mg2+, Mn2+, Cu2+, DTT, and 2-mercaptoethanol [Böer 2005]; Zn2+ (about 30% activation) [Böer 2005]
Inhibitors (-) in Blastobotrys adeninivorans: Cd2+ (50% inhibition) [Böer 2005]; EDTA (90% inhibition) [Böer 2005]; Pyridine (25-30% inhibition at about 30% v/v) [Böer 2005]
Specific activity in Blastobotrys adeninivorans: 367 µmol/min/mg (purified native enzyme) [Böer 2005]
Localisation in Blastobotrys adeninivorans: extracellular (the enzyme is secreted) [Böer 2005]
Post-translational modification in Blastobotrys adeninivorans: glycoprotein (analysis of carbohydrate content) [Böer 2005]
Subunits in Blastobotrys adeninivorans: dimer (2 * 50000, native and recombinant enzyme, SDS-PAGE, 2 * 45900, native and recombinant deglycosylated enzyme, SDS-PAGE) [Böer 2005]
Molecular weight in Blastobotrys adeninivorans: 45900 Da (2 * 50000, native and recombinant enzyme, SDS-PAGE, 2 * 45900, native and recombinant deglycosylated enzyme, SDS-PAGE) [Böer 2005]; 50000 Da (2 * 50000, native and recombinant enzyme, SDS-PAGE, 2 * 45900, native and recombinant deglycosylated enzyme, SDS-PAGE) [Böer 2005]; 100000 Da (native and recombinant enzyme, gel filtration) [Böer 2005]
pH optimum in Blastobotrys adeninivorans: 7.5 (native and recombinant enzyme) [Böer 2005]
Temperature optimum in Blastobotrys adeninivorans: 30 °C (native and recombinant enzyme) [Böer 2005]
pH stability in Blastobotrys adeninivorans: 7-7.5 (native and recombinant enzyme, stable) [Böer 2005]
Thermal stability in Blastobotrys adeninivorans: 40 °C (native and recombinant enzyme, stable up to) [Böer 2005]
Organic solvents in Blastobotrys adeninivorans: the purified enzyme is stable to organic solvents with the exception of pyridine, which inhibits 25-30% of the activity, overview [Böer 2005]
Cloning in Blastobotrys adeninivorans: gene ALIPI, DNA and amino acid sequence determination and analysis, overexpression in strain G1211 and as His-tagged enzyme in Escherichia coli strain BL21(DE3) [Böer 2005]
Purification in Blastobotrys adeninivorans: native enzyme 7.4fold by ion exchange chromatography and gel filtration [Böer 2005]
Names used in Blastobotrys adeninivorans: Alip1p [Böer 2005]; extracellular lipase [Böer 2005]

Protein in Liza parsia: gray mullet [Islam 2008]
Substrates and products in Liza parsia: 4-nitrophenyl laurate + H2O -> 4-nitrophenol + laurate [Islam 2008]; olive oil + H2O -> ? [Islam 2008]
Metals and ions in Liza parsia: Ca2+ (isozyme Lip-1 shows 114.4% relative activity in the presence of 5 mM Ca2+) [Islam 2008]; Ca2+ (isozyme Lip-2 shows 105.2% relative activity in the presence of 5 mM Ca2+) [Islam 2008]
Inhibitors (-) in Liza parsia: Ca2+ (isozyme Lip-1 shows 84% relative activity in the presence of 1 mM Ca2+; isozyme Lip-2 shows 75% relative activity in the presence of 1 mM Ca2+) [Islam 2008]; Cd2+ (isozyme Lip-1 shows 38% relative activity in the presence of 5 mM Cd2+; isozyme Lip-2 shows 28% relative activity in the presence of 5 mM Cd2+) [Islam 2008]; Cu2+ (isozyme Lip-1 shows 75% relative activity in the presence of 5 mM Cu2+; isozyme Lip-2 shows 65% relative activity in the presence of 5 mM Cu2+) [Islam 2008]; EDTA (isozyme Lip-1 shows 25% relative activity in the presence of 5 mM EDTA; isozyme Lip-2 shows 35% relative activity in the presence of 5 mM EDTA) [Islam 2008]; Hg2+ (isozyme Lip-1 shows 20% relative activity in the presence of 5 mM Hg2+; isozyme Lip-2 shows 25% relative activity in the presence of 5 mM Hg2+) [Islam 2008]; Zn2+ (isozyme Lip-1 shows 20% relative activity in the presence of 5 mM Zn2+; isozyme Lip-2 shows 18% relative activity in the presence of 5 mM Zn2+) [Islam 2008]
Specific activity in Liza parsia: 8.4 µmol/min/mg (crude extract) [Islam 2008]; 32.5 µmol/min/mg (after 37.75folf purification) [Islam 2008]
Subunits in Liza parsia: dimer [Islam 2008]
Molecular weight in Liza parsia: 41200 Da (isozyme Lip-2, gel filtration) [Islam 2008]; 46500 Da (isozyme Lip-1, gel filtration) [Islam 2008]
pH optimum in Liza parsia: 8 (isozyme Lip-1) [Islam 2008]; 8.5 (isozyme Lip-2) [Islam 2008]
pH range in Liza parsia: 7-8.5 [Islam 2008]
Temperature optimum in Liza parsia: 33 °C (isozyme Lip-1) [Islam 2008]; 35 °C (isozyme Lip-2) [Islam 2008]
Temperature range in Liza parsia: 30-60 °C [Islam 2008]
pH stability in Liza parsia: 4-10 (the isozymes Lip-1 and Lip-2 are stable between pH 7.0 and 10.0 at 25°C for 30 min, activity decreases gradually beyond pH 9.0 to pH 10, 55% residual activity above pH 7.0, marked loss of activity below pH 4.0 with 55% decrease in activity compared to the activity at pH 8.0) [Islam 2008]
Thermal stability in Liza parsia: 33-35 °C (activity is progressively lost beyond temperature optimum (33°C for isozyme Lip-1 and 35°C for isozyme Lip-2)) [Islam 2008]
Purification in Liza parsia: ammonium sulfate precipitation, Sephadex G-50 gel filtration, CM-cellulsoe column chromatography, and DEAE-cellulose column chromatography [Islam 2008]
Names used in Liza parsia: Lip-1 [Islam 2008]; Lip-2 [Islam 2008]

Protein in Pyrococcus furiosus: PF0480 (Q8U3I6) [Chandrayan 2008]; PF2001 (Q8TZJ1) [Branco 2015]
Substrates and products in Pyrococcus furiosus: 4-nitrophenyl acetate + H2O -> 4-nitrophenol + acetate [Chandrayan 2008]; 4-nitrophenyl butyrate + H2O -> 4-nitrophenol + butyrate [Chandrayan 2008, Branco 2015]; 4-nitrophenyl palmitate + H2O -> 4-nitrophenol + palmitate [Chandrayan 2008]
Inhibitors (-) in Pyrococcus furiosus: phenylmethylsulfonyl fluoride (remarkable reduction in activity at 1 mM) [Chandrayan 2008]
Variants in Pyrococcus furiosus: biofuel (the high organic solvent stability and thermal stability suggest that this enzyme may have useful biodiesel-related applications) [Chandrayan 2008]
Subunits in Pyrococcus furiosus: dimer or trimer (in aqueous solution, dynamic light scattering) [Chandrayan 2008]
Molecular weight in Pyrococcus furiosus: 28000 Da (recombinant protein, approximately 28000-29000 Da, SDS-PAGE) [Chandrayan 2008]; 31980 Da (recombinant protein, MALDI-TOF spectrometry) [Chandrayan 2008]; 32040 Da (recombinant protein, calculated from amino acid sequence) [Chandrayan 2008]; 82000 Da (dynamic light scattering) [Chandrayan 2008]
pH optimum in Pyrococcus furiosus: 7 (using 4-nitrophenyl palmitate as a substrate, for a fixed temperature at 70°C) [Chandrayan 2008]; 7 (enzyme immobilized on octyl-agarose or glyoxyl agarose) [Branco 2015]
Temperature optimum in Pyrococcus furiosus: 70 °C (using 4-nitrophenyl palmitate as a substrate, for a fixed pH of 8.0) [Chandrayan 2008]; 66 °C (enzyme immobilized on octyl-agarose or glyoxyl agarose) [Branco 2015]
Temperature range in Pyrococcus furiosus: 30-80 °C [Chandrayan 2008]; 66-90 °C (66°C: optimum, 90°C: enzyme immobilized on glyoxyl agaroseis active at 90°C) [Branco 2015]
Thermal stability in Pyrococcus furiosus: 85-95 °C (the lysophospholipase begins to unfold only above 85°C, with unfolding remaining incomplete even at 95°C) [Chandrayan 2008]; 70 °C (thermostability of the enzyme immobilized on different supports. The highest enzyme stability after 48 h incubation at 70°C is achieved with immobilization on glyoxylagarose (82%). The enzyme immobilized on this support in the presence of DTT at pH 7 maintains around 69% activity. The immobilization of the enzyme on octyl-agarose (interfacially activated), yields the worst lipase biocatalyst (27% remaining activity)) [Branco 2015]
Organic solvents in Pyrococcus furiosus: acetonitrile (over 50% activity is retained at 70°C in the presence of 25% (v/v) acetonitrile) [Chandrayan 2008]
Cloning in Pyrococcus furiosus: expressed in Escherichia coli BL21 (DE3) cells [Chandrayan 2008]; expression in Escherichia coli [Branco 2015]
Purification in Pyrococcus furiosus: Ni-NTA affinity column chromatography [Chandrayan 2008]
Renaturation in Pyrococcus furiosus: through heating at 80°C for 30 min in the presence of 6 M Gdm-HCl and 1 M NaCl [Chandrayan 2008]
Names used in Pyrococcus furiosus: putative lysophospholipase (the enzyme is confirmed to be an esterase and also shown to be a lipase (hydrolyzing 4-nitrophenyl palmitate), with lipolytic activity being overall about 18 to 20fold lower than esterase activity) [Chandrayan 2008]; Pf2001DELTA60 [Branco 2015]

References:
[Fischer 1987] Fischer, B.E.; Kleber, H.P. Isolation and characterization of the extracellular lipase of Acinetobacter calcoaceticus 69 V (1987), J. Basic Microbiol., 27, 427-432.
[Sharma 2001] Sharma, R.; Chisti, Y.; Banerjee, U.C. Production, purification, characterization, and applications of lipases (2001), Biotechnol. Adv., 19, 627-662.
[Mayordomo 2000] Mayordomo, I.; Randez-Gil, F.; Prieto, J.A. Isolation, purification, and characterization of a cold-active lipase from Aspergillus nidulans (2000), J. Agric. Food Chem., 48, 105-109.
[Suzuki 2004] Suzuki, T.; Honda, Y.; Mukasa, Y. Purification and characterization of lipase in buckwheat seed (2004), J. Agric. Food Chem., 52, 7407-7411.
[Böer 2005] Böer, E.; Mock, H.P.; Bode, R.; Gellissen, G.; Kunze, G. An extracellular lipase from the dimorphic yeast Arxula adeninivorans: molecular cloning of the ALIP1 gene and characterization of the purified recombinant enzyme (2005), Yeast, 22, 523-535.
[Berton 2007] Berton, A.; Sebban-Kreuzer, C.; Crenon, I. Role of the structural domains in the functional properties of pancreatic lipase-related protein 2 (2007), FEBS J., 274, 6011-6023.
[Islam 2008] Islam, M.A.; Absar, N.; Bhuiyan, A.S. Isolation, purification and characterization of lipase from gray mullet (Liza parsia Hamilton, 1822) (2008), Asian J. Biochem., 3, 243-255.
[Joseph 2008] Joseph, B.; Ramteke, P.W.; Thomas, G. Cold active microbial lipases: some hot issues and recent developments (2008), Biotechnol. Adv., 26, 457-470.
[Cote 2008] Cote, A.; Shareck, F. Cloning, purification and characterization of two lipases from Streptomyces coelicolor A3(2) (2008), Enzyme Microb. Technol., 42, 381-388.
[de Pascale 2008] de Pascale, D.; Cusano, A.M.; Autore, F.; Parrilli, E.; di Prisco, G.; Marino, G.; Tutino, M.L. The cold-active Lip1 lipase from the Antarctic bacterium Pseudoalteromonas haloplanktis TAC125 is a member of a new bacterial lipolytic enzyme family (2008), Extremophiles, 12, 311-323.
[Chandrayan 2008] Chandrayan, S.K.; Dhaunta, N.; Guptasarma, P. Expression, purification, refolding and characterization of a putative lysophospholipase from Pyrococcus furiosus: retention of structure and lipase/esterase activity in the presence of water-miscible organic solvents at high temperatures (2008), Protein Expr. Purif., 59, 327-333.
[Aloulou 2014] Aloulou, A.; Frikha, F.; Noiriel, A.; Bou Ali, M.; Abousalham, A. Kinetic and structural characterization of triacylglycerol lipases possessing phospholipase A1 activity (2014), Biochim. Biophys. Acta, 1841, 581-587.
[Branco 2015] Branco, R.V.; Gutarra, M.L.; Guisan, J.M.; Freire, D.M.; Almeida, R.V.; Palomo, J.M. Improving the thermostability and optimal temperature of a lipase from the hyperthermophilic archaeon Pyrococcus furiosus by covalent immobilization (2015), Biomed Res. Int., 2015, 250532.
[Zhang 2015] Zhang, X.; Li, X.; Xia, L. Heterologous expression of an alkali and thermotolerant lipase from Talaromyces thermophilus in Trichoderma reesei (2015), Appl. Biochem. Biotechnol., 176, 1722-1735 .
[Romdhan 2012] Romdhan, I.B.; Fendri, A.; Frikha, F.; Gargouri, A.; Belghith, H. Purification, physico-chemical and kinetic properties of the deglycosylated Talaromyces thermophilus lipase (2012), Int. J. Biol. Macromol., 51, 892-900 .
[Belhaj 2018] Belhaj, I.; Amara, S.; Parsiegla, G.; Sutto-Ortiz, P.; Sahaka, M.; Belghith, H.; Rousset, A.; Lafont, D.; Carriere, F. Galactolipase activity of Talaromyces thermophilus lipase on galactolipid micelles, monomolecular films and UV-absorbing surface-coated substrate (2018), Biochim. Biophys. Acta, 1863, 1006-1015 .